MNXR107436: trans,trans-farnesyl-diphosphate sesquiterpenoid-lyase (isomerizing)

Reaction: (2E,6E)-farnesyl diphosphate (MNXM1363833) + 3 H(+) (MNXM1) = nerolidyl diphosphate (MNXM64464)
Mass and charge balanced.
Compounds:
- (2E,6E)-farnesyl diphosphate (MNXM1363833; chebi:175763), C15H25O7P2, charge -3, SMILES CC(C)=CCC/C(C)=C/CC/C(C)=C/COP(=O)([O-])OP(=O)([O-])[O-]
- H(+) (MNXM1; mnx:PROTON), H, charge 1, SMILES [H+]
- nerolidyl diphosphate (MNXM64464; chebi:7525), C15H28O7P2, charge 0, SMILES C=CC(C)(CC/C=C(\C)CCC=C(C)C)OP(=O)(O)OP(=O)(O)O
EC numbers: 5.5.1.-

The same reaction in each source database:
- KEGG R02310 (trans,trans-farnesyl-diphosphate sesquiterpenoid-lyase (isomerizing)): trans,trans-Farnesyl diphosphate <=> Nerolidyl diphosphate
- ModelSEED rxn01660 (trans,trans-Farnesyl-diphosphate sesquiterpenoid-lyase (isomerizing); R02310; trans,trans-Farnesyl-diphosphate sesquiterpenoid-lyase): Farnesyldiphosphate = NPP
